ERI1 (SGD:S000028423)
Organism: Saccharomyces cerevisiae S288C
Type: Gene Ontology causal activity model

Annotated activities:
- ERI1 has GTPase inhibitor activity; input RAS2 [direct assay: PMID 12832483]
- ERI1 acts in Ras protein signal transduction [mutant phenotype: PMID 12832483]
- ERI1 acts in GPI anchor biosynthetic process [mutant phenotype: PMID 15163411]
Other statements:
- ERI1 (located in endoplasmic reticulum membrane) [direct assay: PMID 12832483]
- ERI1 (located in endoplasmic reticulum) [high throughput direct assay: PMID 26928762]
- ERI1 (part of glycosylphosphatidylinositol-N-acetylglucosaminyltransferase (GPI-GnT) complex) [physical interaction: PMID 15163411]